Signed pathway graph from BioCarta. Organism: Homo sapiens.

Ca2+ activates or gives rise to (+) F Xa 0-0; F2 0-0; F Va 0-0
ATIII inhibits (-) F Xa 0-0
F10 activates or gives rise to (+) F Xa 0-0
F5 activates or gives rise to (+) F Va 0-0
F7 activates or gives rise to (+) F VIIa 0-0
Prothrombin activates or gives rise to (+) F2 0-0
TFPI inhibits (-) F VIIa 0-0
response to wounding activates transcription of (+) F3
F3 activates or gives rise to (+) F VIIa 0-0
F VIIa 0-0 activates or gives rise to (+) F Xa 0-0
F Xa/TF/F VIIa is a complex of F VIIa 0-0, F3, F Xa 0-0
F Xa/TF/F VIIa activates or gives rise to (+) F Va 0-0
Thrombin/Fibrin is a complex of ATIII, F2 0-0, Fibrinogen
Thrombin/Thrombin receptor is a complex of F2R, F2 0-0
Thrombin/Thrombin receptor activates or gives rise to (+) Protein C/Protein S
Protein C/Protein S inhibits (-) F Va 0-0
F Xa/TF/F VIIa/F Va is a complex of F Va 0-0, F Xa/TF/F VIIa
F Xa/TF/F VIIa/F Va activates or gives rise to (+) F2 0-0

Genes (9): F10, F2, F2R, F3, F5, F7, SERPINC1, TF, TFPI

Pathway: extrinsic prothrombin activation pathway